beta-acoradiene (cpd39455) in ModelSEED biochemistry

formula C15H24, charge 0; SMILES C=C(C)[C@@H]1CC[C@@H](C)[C@@]12CC=C(C)CC2; InChIKey DVBSKQAFCDJNSL-ILXRZTDVSA-N

Synonyms: (-)-beta- acoradiene; (1R,4S,5R)-1,8-dimethyl-4-(1-methylethenyl)spiro[4.5]dec-7-ene; (1R,4S,5R)-1,8-dimethyl-4-(prop-1-en-2-yl)spiro[4.5]dec-7-ene

ChEBI 172925

Formed in:
- (2Z,6Z)-Farnesyl diphosphate => PPi + beta-acoradiene (rxn56541)
- Farnesyldiphosphate => PPi + beta-acoradiene (rxn56542)